Dnmt3l, Dnmt3a mouse PMID:30834655
GO-CAM causal activity model. Organism: Mus musculus.

Activities:
1. activity of Dnmt3a [direct assay: PMID 30834655]
   is causally upstream of or within negative regulation of gene expression via chromosomal CpG island methylation [direct assay: PMID 30834655]

2. activity of Dnmt3l [direct assay: PMID 30834655]
   is causally upstream of or within negative regulation of gene expression via chromosomal CpG island methylation [direct assay: PMID 30834655]

3. activity of Dnmt3a [direct assay: PMID 30834655]
   is causally upstream of or within post-embryonic development [direct assay: PMID 30834655]

4. activity of Dnmt3l [direct assay: PMID 30834655]
   is causally upstream of or within post-embryonic development [direct assay: PMID 30834655]

Gene products: Dnmt3a, Dnmt3l